Reaction: myo-Inositol + 1-Phosphatidyl-D-myo-inositol <-> myo-Inositol + 1-Phosphatidyl-D-myo-inositol (SABIO-RK)

Saccharomyces cerevisiae: CDP-diacylglycerol---inositol 3-phosphatidyltransferase (EC 2.7.8.11), PIS1 (P06197). Source: Characterization of reactions catalysed by yeast phosphatidylinositol synthase (PMID 8385029).
  - myo-Inositol + 1-Phosphatidyl-D-myo-inositol => 1-Phosphatidyl-D-myo-inositol + myo-Inositol; recombinant; 30 °C; concentration(unknown compound) 1.8 to 2.4 mg/ml, Vmax 2.45e-09 mol s^-1 g^-1, concentration(myo-Inositol) 2e-05 to 0.0017 M, concentration(1-Phosphatidyl-D-myo-inositol) 0.00036 M, Km(myo-Inositol) 6.6e-05 M
  - 1-Phosphatidyl-D-myo-inositol + myo-Inositol => myo-Inositol + 1-Phosphatidyl-D-myo-inositol; activated by CMP; recombinant; 30 °C; Km(myo-Inositol) 0.000277 M, concentration(myo-Inositol) 2e-05 to 0.0007 M, concentration(1-Phosphatidyl-D-myo-inositol) 0.00036 M, concentration(unknown compound) 1.8 to 2.4 mg/ml, concentration(CMP) 4e-06 M, Vmax 3.317e-09 mol s^-1 g^-1